2,2'-azobis(2-amidinopropane)
Bos taurus, Comparative Toxicogenomics Database, MeSH C046728

2,2'-azobis(2-amidinopropane) results in increased oxidation of protein:
- ALB (PMID 26785345)

Interactions in context:
- Pindolol inhibits the reaction [2,2'-azobis(2-amidinopropane) results in increased oxidation of ALB protein] (PMID 7767939)
- Plant Extracts inhibits the reaction [2,2'-azobis(2-amidinopropane) results in increased oxidation of ALB protein] (PMID 26785345)
- Propranolol inhibits the reaction [2,2'-azobis(2-amidinopropane) results in increased oxidation of ALB protein] (PMID 7767939)
- 2,2'-azobis(2-amidinopropane) results in increased oxidation of and results in decreased activity of ALPI protein (PMID 17705259)
